# MerR regulon

Organism: Sphingomonas wittichii RW1
Source: RegPrecise 3
Regulator type: Transcription factor
Regulation mode: activator
Size: 1 genes in 1 operons
Method: comparative genomics reconstruction; positions are relative to the first gene's start codon

Regulated operons:
- grxC. Site: CAACCGTACCATGGTACAGCCC at -65 (score 4.1). Genes: grxC (Swit_1124): Glutaredoxin.

Biological process: Mercury resistance
Effector: Mercury ion, (Hg2+)
Regulator family: MerR
Regulator locus tag: Swit_1123
Regulog: MerR - Sphingomonadales
